MNXR168134: reaction in the MetaNetX namespace

Reaction: (5Z,8Z,11Z,14Z)-eicosatetraenoyl-CoA + 1-(9Z-octadecenoyl)-sn-glycero-3-phospho-(1D-myo-inositol) = 1-(9Z-octadecenoyl)-2-(5Z,8Z,11Z,14Z-eicosatetraenoyl)-sn-glycero-3-phospho-1D-myo-inositol + CoA
Mass and charge balanced.

The same reaction in each source database:
- Rhea 42216: 1-(9Z-octadecenoyl)-sn-glycero-3-phospho-(1D-myo-inositol) + (5Z,8Z,11Z,14Z)-eicosatetraenoyl-CoA = 1-(9Z-octadecenoyl)-2-(5Z,8Z,11Z,14Z-eicosatetraenoyl)-sn-glycero-3-phospho-1D-myo-inositol + CoA
